Koduru2022 - Lactococcus lactis subsp. cremoris MG1363 (BioModels MODEL2210190011): Glycine, serine and threonine metabolism
Organism: Lactococcus lactis
15 reactions and 17 genes.

1. homoserine kinase, EC 2.7.1.39
   ATP + L_Homoserine -> ADP + H + O Phospho L homoserine  (cytosol)
   Genes: COBRAProtein317 [LLMG_RS06745]

2. threonine synthase, EC 4.2.3.1
   H2O + O Phospho L homoserine -> Phosphate + L_Threonine  (cytosol)
   Genes: COBRAProtein524 [LLMG_RS11965]

3. threonine aldolase, EC 4.1.2.5
   L_Threonine <-> Acetaldehyde + Glycine  (cytosol)
   Genes: COBRAProtein253 [LLMG_RS02930]

4. L threonine deaminase, EC 4.3.1.19
   L_Threonine -> 2_Oxobutanoate + Ammonium  (cytosol)
   Genes: COBRAProtein24 [LLMG_RS06480] or COBRAProtein4 [LLMG_RS06485] or COBRAProtein23 [LLMG_RS06470]

5. L-threonine dehydrogenase, EC 1.1.1.103
   Nicotinamide adenine dinucleotide + L_Threonine -> L-2-Amino-3-oxobutanoate + 2 H + Nicotinamide adenine dinucleotide reduced  (cytosol)
   Genes: COBRAProtein116 [LLMG_RS08265]

6. phosphoglycerate dehydrogenase, EC 1.1.1.95
   3 Phospho D glycerate + Nicotinamide adenine dinucleotide -> 3_Phosphohydroxypyruvate + H + Nicotinamide adenine dinucleotide reduced  (cytosol)
   Genes: COBRAProtein414 [LLMG_RS02945] or COBRAProtein415 [LLMG_RS11240]

7. phosphoserine transaminase, EC 2.6.1.52
   3_Phosphohydroxypyruvate + L_Glutamate -> 2_Oxoglutarate + O Phospho L serine  (cytosol)
   Genes: COBRAProtein397 [LLMG_RS02940]

8. phosphoserine phosphatase L serine, EC 3.1.3.3
   H2O + O Phospho L serine -> Phosphate + L_Serine  (cytosol)
   Genes: COBRAProtein472 [LLMG_RS02950]

9. L serine deaminase, EC 4.3.1.17
   L_Serine -> Ammonium + Pyruvate  (cytosol)
   Genes: COBRAProtein506 [LLMG_RS08705] and COBRAProtein507 [LLMG_RS08710]

10. 2-aminoethylphosphonate-pyruvate transaminase, EC 2.6.1.37
   2 Aminoethyl phosphonate + Pyruvate -> L_Alanine + Phosphonoacetaldehyde  (cytosol)
   Genes: COBRAProtein603 [LLMG_RS02370]

11. L-serine hydrolyase, EC 4.2.1.20
   C 3 Indolyl glycerol 3 phosphate + L_Serine <-> Glyceraldehyde 3 phosphate + H2O + L_Tryptophan  (cytosol)
   Genes: COBRAProtein655 [LLMG_RS11640]

12. threonine synthase, EC 4.2.3.1
   H2O + O Phospho 4 hydroxy L threonine -> 4-Hydroxy-L-threonine + Phosphate  (cytosol)
   Genes: COBRAProtein524 [LLMG_RS11965]

13. S aminomethyldihydrolipoylprotein 6S tetrahydrofolate aminomethyltransferase ammonia forming, EC 2.1.2.10
   S aminomethyldihydrolipoamide + 5 6 7 8 Tetrahydrofolate -> Lipoamide + 5 10 Methylenetetrahydrofolate + Ammonia  (cytosol)
   Genes: COBRAProtein248 [LLMG_RS05025]

14. L-homeserine ammonia-lyase, EC 4.4.1.1
   L_Homoserine -> 2_Oxobutanoate + Ammonium  (cytosol)
   Genes: COBRAProtein149 [LLMG_RS08915]

15. D-serine deaminase, EC 4.3.1.18
   D-Serine -> Ammonium + Pyruvate  (cytosol)
   Genes: COBRAProtein23 [LLMG_RS06470]